Relations of Homo sapiens H2AC8 in Comparative Toxicogenomics Database, through Pathway Commons
This database curates links between chemicals and genes. Its gene-to-gene pairs are inferred by rule, often only because both genes are linked to the same chemical, so the cited papers may not show a direct effect.

H2AC8 has its state changed by FLOT1 [PMID 22669515, 25895662]; FLOT2 [PMID 22669515, 25895662].
H2AC8 is affected by (-)-demecolcine [PMID 23649840]; 17beta-estradiol [PMID 20106945, 21632981, 22574217]; 2,3,7,8-tetrachlorodibenzodioxine [PMID 20106945, 21632981]; 2-palmitoylglycerol [PMID 37199045]; Enterolactone [PMID 19167446]; Lactic Acid [PMID 30851411]; Licochalcone B [PMID 33647349]; N-Nitrosopyrrolidine [PMID 32234424]; aflatoxin B1 [PMID 27153756]; benzo[a]pyrene [PMID 20064835, 20106945, 21632981]; benzo[a]pyrene diol epoxide I [PMID 20382639]; berberine [PMID 27311644]; bisphenol A [PMID 29275510]; cadmium atom [PMID 35301059]; cobalt dichloride [PMID 19320972]; copper(II) sulfate [PMID 19549813]; coumestrol [PMID 19167446]; cyclosporin A [PMID 20106945, 27989131]; deguelin [PMID 33512557]; dimethylarsinous acid [PMID 23876855]; dioxygen [PMID 26516004]; doxorubicin [PMID 29803840]; fenpyroximate [PMID 33512557]; formaldehyde [PMID 20655997]; hydrogen peroxide [PMID 20044591].
H2AC8 is affected by iron dichloride [PMID 35984750]; isotretinoin [PMID 20436886]; menadione [PMID 20044591]; methyl methanesulfonate [PMID 23649840]; methylisothiazolinone [PMID 31629900]; paracetamol [PMID 29067470]; pyrimidifen [PMID 33512557]; quercetin [PMID 19207037, 21632981]; rotenone [PMID 33512557]; silicon dioxide [PMID 23806026, 25351596, 25895662]; sodium arsenite [PMID 24516582, 37682722]; sodium dodecyl sulfate [PMID 31734321]; tebufenpyrad [PMID 33512557]; valproic acid [PMID 28001369].